A KEGG ortholog group

Reactions catalysed
* 5,10-Methylenetetrahydrofolate + NADP+ <=> 5,10-Methenyltetrahydrofolate + NADPH (R01220)
* 5,10-Methylenetetrahydromethanopterin + NADP+ <=> 5,10-Methenyltetrahydromethanopterin + NADPH (R08059)

Pathways
* One carbon pool by folate (map00670)
* Methane metabolism (map00680)
* Metabolic pathways (map01100)
* Microbial metabolism in diverse environments (map01120)
* Biosynthesis of cofactors (map01240)

Modules
* C1-unit interconversion, prokaryotes (M00140)

Functional classification
* Enzymes > 1. Oxidoreductases > 1.5  Acting on the CH-NH group of donors > 1.5.1  With NAD+ or NADP+ as acceptor > 1.5.1.5  methylenetetrahydrofolate dehydrogenase (NADP+)

Name of this ortholog: methylenetetrahydrofolate/methylenetetrahydromethanopterin dehydrogenase (NADP+)
KEGG ortholog K00300
Symbol: mtdA
EC: 1.5.1.5, 1.5.1.-

Cross-references
* GO: 0004488

References
* Chistoserdova LV and Lidstrom ME. Genetics of the serine cycle in Methylobacterium extorquens AM1: identification of sgaA and mtdA and sequences of sgaA, hprA, and mtdA. J Bacteriol 176:1957-68 (1994) PMID:8144463
* Vorholt JA et al. The NADP-dependent methylene tetrahydromethanopterin dehydrogenase in Methylobacterium extorquens AM1. J Bacteriol 180:5351-6 (1998) PMID:9765566
